Regulator: KLHL9
Type: protein
Organism: Homo sapiens
Identifier: Q9P2J3
Protein name: Kelch-like protein 9

Targets:
- KLHL9 up-regulates the activity of AURKB by binding. PMID 17543862
- KLHL9 up-regulates the activity of Cullin 3-RBX1-Skp1 (complex) by binding. PMID 17543862, PMID 25303533
- KLHL9 destabilizes CEBPB by binding. PMID 25303533
- KLHL9 destabilizes CEBPD by binding. PMID 25303533